Goffin2010_L_plantarum_Metabolism (BioModels MODEL1011090000): Glycine and Serine Metabolism
Organism: Lactiplantibacillus plantarum
1 reaction and 1 gene.

1. phosphoserine transaminase (PSERT), EC 2.6.1.52
   3 Phosphohydroxypyruvate + L Glutamate → 2 Oxoglutarate + O Phospho L serine  (cytosol)
   Genes: lp_0204